Reaction: 2 Na(+) (MNXM27) [side 1] + glycine (MNXM29) [side 1] + chloride (MNXM735978) [side 1] = 2 Na(+) (MNXM27) [side 2] + glycine (MNXM29) [side 2] + chloride (MNXM735978) [side 2]
Mass and charge balanced. Transport between compartments.

The same reaction in each source database:
- BiGG: Chloride [cytosol] + Glycine [cytosol] + 2 Sodium [cytosol] = Chloride [extracellular] + Glycine [extracellular] + 2 Sodium [extracellular]
- Rhea: glycine(out) + chloride(out) + 2 Na(+)(out) = glycine(in) + chloride(in) + 2 Na(+)(in)
- VMH: 2 Sodium [extracellular] + Glycine [extracellular] + Chloride [extracellular] => 2 Sodium [cytosol] + Glycine [cytosol] + Chloride [cytosol]

Names: GLYt7 LPAREN 211 RPAREN r

Source identifiers: BiGG GLYt7_211_r, Rhea 70691, VMH GLYt7_211_r
MetaNetX MNXR100369
